Anacardic Acids
Mus musculus, Comparative Toxicogenomics Database, MeSH D048729

Interactions in context:
- Anacardic Acids inhibits the reaction [Ethanol results in decreased activity of CAT protein] (PMID 19853593)
